A proposed model for MUC1 expression and function in acquired apoptosis resistance
A signaling pathway consisting of miR-551b, catalase and MUC1 contributes to acquired apoptosis resistance and chemoresistance. Xiuling Xu, et al. Carcinogenesis. 2014 Nov;35(11):2457-2466. PMC4216053, F7
